RHEA:58312: 25-substituted-cholesteryl beta-D-glucoside + H2O = 25-substituted-cholesterol + D-glucose

Left side:
- 25-substituted-cholesteryl beta-D-glucoside [25-acyl-27-norcholesteryl β-D-glucoside]: CHEBI:142576; formula C32H53O6R, charge 0; SMILES *C(C)CCC[C@@H](C)[C@H]1CC[C@H]2[C@@H]3CC=C4C[C@@H](O[C@@H]5O[C@H](CO)[C@@H](O)[C@H](O)[C@H]5O)CC[C@]4(C)[C@H]3CC[C@]12C
- H2O [water]: CHEBI:15377; formula H2O, charge 0; SMILES O
Right side:
- 25-substituted-cholesterol [25-acyl-27-norcholesterol]: CHEBI:142575; formula C26H43OR, charge 0; SMILES *C(C)CCC[C@@H](C)[C@H]1CC[C@H]2[C@@H]3CC=C4C[C@@H](O)CC[C@]4(C)[C@H]3CC[C@]12C
- D-glucose [D-glucopyranose]: CHEBI:4167; formula C6H12O6, charge 0; SMILES OC[C@H]1OC(O)[C@H](O)[C@@H](O)[C@@H]1O
Reaction SMILES (left to right): *C(C)CCC[C@@H](C)[C@@]1([H])CC[C@@]2([H])[C@]3([H])CC=C4C[C@@H](O[C@@H]5O[C@H](CO)[C@@H](O)[C@H](O)[C@H]5O)CC[C@]4(C)[C@@]3([H])CC[C@@]21C.[H]O[H]>>*C(C)CCC[C@@H](C)[C@@]1([H])CC[C@@]2([H])[C@]3([H])C/C=C4/C[C@@H](O)CC[C@]4(C)[C@@]3([H])CC[C@@]21C.OC[C@H]1OC(O)[C@H](O)[C@@H](O)[C@@H]1O
Status: approved, chemically balanced.
General form of 1 reaction(s):
- cholesteryl 3-beta-D-glucoside + H2O = cholesterol + D-glucose (RHEA:11956)

Literature: PMID:24211208
